Bordbar2011_MultiTissueType_MetabolicNetwork (BioModels MODEL1111070003): Transport reactions (part 1 of 4)
Organism: Homo sapiens
582 reactions.

reaction | equation | compartment | EC | gene rule | PMID
A_6PGCter: 6-Phospho-D-gluconate transport in/out via proton symport | 6-Phospho-D-gluconate [adipocyte_cytosol] <-> 6-Phospho-D-gluconate [adipocyte_endoplasmic_reticulum] | several | - | - | -
A_AACTtm: Aminoacetone transport (mitochondrial) | Aminoacetone [adipocyte_mitochondrion] -> Aminoacetone [adipocyte_cytosol] | several | - | - | -
A_ACACt2m: acetoacetate transport via proton symport, mitochondrial | Acetoacetate [adipocyte_cytosol] + H+ [adipocyte_cytosol] <-> Acetoacetate [adipocyte_mitochondrion] + H+ [adipocyte_mitochondrion] | several | - | - | -
A_ACt6bl: acetate transport in/out via proton symport | Acetate [blood] + H+ [blood] <-> Acetate [adipocyte_cytosol] + H+ [adipocyte_cytosol] | several | - | - | -
A_ACt2m: acetate mitochondrial transport via proton symport | Acetate [adipocyte_cytosol] + H+ [adipocyte_cytosol] <-> Acetate [adipocyte_mitochondrion] + H+ [adipocyte_mitochondrion] | several | - | - | -
A_ADRNtb: fatty acid transport via diffusion, blood | "ocosatetraenoate (C22:4, n-6)" [blood] <-> "ocosatetraenoate (C22:4, n-6)" [adipocyte_cytosol] | several | - | - | -
A_AKBtm: alphaketobutyrate transport (mitochondrial) | 2-Oxobutanoate [adipocyte_mitochondrion] <-> 2-Oxobutanoate [adipocyte_cytosol] | several | - | - | -
A_ALAt4rb: Alanine-Sodium symporter, blood | L-Alanine [adipocyte_cytosol] + Sodium [adipocyte_cytosol] -> L-Alanine [blood] + Sodium [blood] | several | - | - | -
H_ALAt4rb: Alanine-Sodium symporter, blood | L-Alanine [blood] + Sodium [blood] -> L-Alanine [hepatocyte_cytosol] + Sodium [hepatocyte_cytosol] | several | - | - | -
M_ALACYSexb: L-alanine/L-cysteine exchange, blood | L-Alanine [blood] + L-Cysteine [myocyte_cytosol] <-> L-Cysteine [blood] + L-Alanine [myocyte_cytosol] | several | - | - | - Closed in the default model.
M_ALAGLNexb: L-alanine/glutamine reversible exchange, blood | L-Alanine [blood] + L-Glutamine [myocyte_cytosol] <-> L-Glutamine [blood] + L-Alanine [myocyte_cytosol] | several | - | - | - Closed in the default model.
M_ALAGLYexb: L-alanine/glycine reversible exchange, blood | L-Alanine [blood] + Glycine [myocyte_cytosol] <-> Glycine [blood] + L-Alanine [myocyte_cytosol] | several | - | - | - Closed in the default model.
M_ALASERexb: L-alanine/L-serine exchange, blood | L-Alanine [blood] + L-Serine [myocyte_cytosol] <-> L-Serine [blood] + L-Alanine [myocyte_cytosol] | several | - | - | - Closed in the default model.
M_ALATHRexb: L-alanine/L-threonine exchange, blood | L-Alanine [blood] + L-Threonine [myocyte_cytosol] <-> L-Threonine [blood] + L-Alanine [myocyte_cytosol] | several | - | - | - Closed in the default model.
M_ALAt4rb: Alanine-Sodium symporter, blood | L-Alanine [myocyte_cytosol] + Sodium [myocyte_cytosol] -> L-Alanine [blood] + Sodium [blood] | several | - | - | -
T_ALAt4be: Alanine-Sodium symporter, blood | L-Alanine [extrasystem] + Sodium [extrasystem] <-> L-Alanine [blood] + Sodium [blood] | several | - | - | -
A_THRt4rb: L-threonine via sodium symport, blood | Sodium [blood] + L-Threonine [blood] <-> Sodium [adipocyte_cytosol] + L-Threonine [adipocyte_cytosol] | several | - | - | -
H_THRt4rb: L-threonine via sodium symport, blood | Sodium [blood] + L-Threonine [blood] <-> Sodium [hepatocyte_cytosol] + L-Threonine [hepatocyte_cytosol] | several | - | - | -
M_CYSTHRexb: L-cysteine/L-threonine exchange, blood | L-Cysteine [blood] + L-Threonine [myocyte_cytosol] <-> L-Threonine [blood] + L-Cysteine [myocyte_cytosol] | several | - | - | - Closed in the default model.
M_CYSt4rb: L-cysteine reversible transport via sodium symport, reversible, blood | L-Cysteine [myocyte_cytosol] + Sodium [myocyte_cytosol] -> L-Cysteine [blood] + Sodium [blood] | several | - | - | -
A_CYSt4rb: L-cysteine reversible transport via sodium symport, reversible, blood | L-Cysteine [blood] + Sodium [blood] <-> L-Cysteine [adipocyte_cytosol] + Sodium [adipocyte_cytosol] | several | - | - | -
H_CYSt4rb: L-cysteine reversible transport via sodium symport, reversible, blood | L-Cysteine [blood] + Sodium [blood] <-> L-Cysteine [hepatocyte_cytosol] + Sodium [hepatocyte_cytosol] | several | - | - | -
M_GLNCYSexb: L-cysteine/L-glutamine exchange, blood | L-Glutamine [blood] + L-Cysteine [myocyte_cytosol] <-> L-Cysteine [blood] + L-Glutamine [myocyte_cytosol] | several | - | - | - Closed in the default model.
M_SERCYSexb: L-serine/L-cysteine exchange, blood | L-Serine [blood] + L-Cysteine [myocyte_cytosol] <-> L-Cysteine [blood] + L-Serine [myocyte_cytosol] | several | - | - | - Closed in the default model.
T_CYSt4be: L-cysteine reversible transport via sodium symport, reversible, blood | L-Cysteine [extrasystem] + Sodium [extrasystem] <-> L-Cysteine [blood] + Sodium [blood] | several | - | - | -
M_SERGLNexb: L-Serine/Glutamine reversible exchange, blood | L-Serine [blood] + L-Glutamine [myocyte_cytosol] <-> L-Glutamine [blood] + L-Serine [myocyte_cytosol] | several | - | - | - Closed in the default model.
H_GLNt4rb: L-glutamine reversible transport via sodium symport, blood | L-Glutamine [blood] + Sodium [blood] -> L-Glutamine [hepatocyte_cytosol] + Sodium [hepatocyte_cytosol] | several | - | - | -
H_GLNtrm: Glutamine transport, proton coupled, mitochondria | L-Glutamine [hepatocyte_cytosol] + H+ [hepatocyte_cytosol] <-> L-Glutamine [hepatocyte_mitochondrion] + H+ [hepatocyte_mitochondrion] | several | - | - | -
M_THRGLNexb: L-threonine/glycine reversible exchange, blood | L-Threonine [blood] + L-Glutamine [myocyte_cytosol] <-> L-Glutamine [blood] + L-Threonine [myocyte_cytosol] | several | - | - | - Closed in the default model.
T_GLNt4be: L-glutamine reversible transport via sodium symport, blood | L-Glutamine [extrasystem] + Sodium [extrasystem] <-> L-Glutamine [blood] + Sodium [blood] | several | - | - | -
M_SERTHRexb: L-serine/L-threonine exchange, blood | L-Serine [blood] + L-Threonine [myocyte_cytosol] <-> L-Threonine [blood] + L-Serine [myocyte_cytosol] | several | - | - | - Closed in the default model.
M_SERt4rb: L-serine via sodium symport, blood | Sodium [myocyte_cytosol] + L-Serine [myocyte_cytosol] -> Sodium [blood] + L-Serine [blood] | several | - | - | -
H_SERt4rb: L-serine via sodium symport, blood | Sodium [blood] + L-Serine [blood] <-> Sodium [hepatocyte_cytosol] + L-Serine [hepatocyte_cytosol] | several | - | - | -
T_SERt4be: L-serine via sodium symport, blood | Sodium [extrasystem] + L-Serine [extrasystem] <-> Sodium [blood] + L-Serine [blood] | several | - | - | -
T_THRt4be: L-threonine via sodium symport, blood | Sodium [extrasystem] + L-Threonine [extrasystem] <-> Sodium [blood] + L-Threonine [blood] | several | - | - | -
M_THRt4rb: L-threonine via sodium symport, blood | Sodium [myocyte_cytosol] + L-Threonine [myocyte_cytosol] -> Sodium [blood] + L-Threonine [blood] | several | - | - | -
M_GLNt4rb: L-glutamine reversible transport via sodium symport, blood | L-Glutamine [myocyte_cytosol] + Sodium [myocyte_cytosol] -> L-Glutamine [blood] + Sodium [blood] | several | - | - | -
M_GLNtrm: Glutamine transport, proton coupled, mitochondria | L-Glutamine [myocyte_cytosol] + H+ [myocyte_cytosol] <-> L-Glutamine [myocyte_mitochondrion] + H+ [myocyte_mitochondrion] | several | - | - | -
H_GLYt4rb: glycine reversible transport via sodium symport, blood | Glycine [blood] + Sodium [blood] <-> Glycine [hepatocyte_cytosol] + Sodium [hepatocyte_cytosol] | several | - | - | -
H_GLYtm: glycine passive transport to mitochondria | Glycine [hepatocyte_cytosol] <-> Glycine [hepatocyte_mitochondrion] | several | - | - | -
H_GLYtp: glycine transport, peroxisomal | Glycine [hepatocyte_cytosol] <-> Glycine [hepatocyte_peroxisome] | several | - | - | -
T_GLYt4be: glycine reversible transport via sodium symport, blood | Glycine [extrasystem] + Sodium [extrasystem] <-> Glycine [blood] + Sodium [blood] | several | - | - | -
A_ATP/ADPtm: ATP/ADP transport, mitochondrial | ADP [adipocyte_cytosol] + ATP [adipocyte_mitochondrion] <-> ADP [adipocyte_mitochondrion] + ATP [adipocyte_cytosol] | several | - | - | -
A_ATP/ADPtp: ATP/ADP transport, peroxisome | ADP [adipocyte_cytosol] + ATP [adipocyte_peroxisome] <-> ADP [adipocyte_peroxisome] + ATP [adipocyte_cytosol] | several | - | - | -
A_ATPS4m: ATP synthase, mitochondrial | ADP [adipocyte_mitochondrion] + 4 H+ [adipocyte_cytosol] + Phosphate [adipocyte_mitochondrion] -> ATP [adipocyte_mitochondrion] + 3 H+ [adipocyte_mitochondrion] + H2O [adipocyte_mitochondrion] | several | - | - | -
A_ATPSb: ATPase, cytosolic | ATP [adipocyte_cytosol] + H2O [adipocyte_cytosol] -> ADP [adipocyte_cytosol] + Phosphate [adipocyte_cytosol] + H+ [blood] | several | - | - | -
A_CHSTEROLter: Cholesterol transport, endoplasmic reticulum | Cholesterol [adipocyte_cytosol] <-> Cholesterol [adipocyte_endoplasmic_reticulum] | several | - | - | -
A_CLPNtm_Hsa_Adp: cardiolipin reversible transport, mitochondria, adipocyte | "cardiolipin, adipocyte" [adipocyte_mitochondrion] <-> "cardiolipin, adipocyte" [adipocyte_cytosol] | several | - | - | -
A_CO2tb: CO2 transport out via diffusion | CO2 [blood] <-> CO2 [adipocyte_cytosol] | several | - | - | -
A_CO2ter: CO2 transport, endoplasmic reticulum | CO2 [adipocyte_cytosol] <-> CO2 [adipocyte_endoplasmic_reticulum] | several | - | - | -
A_CO2tm: CO2 transport (diffusion), mitochondrial | CO2 [adipocyte_cytosol] <-> CO2 [adipocyte_mitochondrion] | several | - | - | -
A_CO2tp: CO2 peroxisomal transport | CO2 [adipocyte_cytosol] <-> CO2 [adipocyte_peroxisome] | several | - | - | -
A_DCSEA9tb: docosenoate (C22:1, n-9) transport | "docosenoate (C22:1, n-9)" [adipocyte_cytosol] <-> "docosenoate (C22:1, n-9)" [blood] | several | - | - | -
A_DDCAtb: dodecanoate (C12:0) mammalian cell transport | dodecanoate (C12:0) [adipocyte_cytosol] -> dodecanoate (C12:0) [blood] | several | - | - | -
H_DDCAtb: dodecanoate (C12:0) mammalian cell transport | dodecanoate (C12:0) [blood] -> dodecanoate (C12:0) [hepatocyte_cytosol] | several | - | - | -
A_DHORD3m-ubq10: dihydroorotate dehydrogenase (mitochondrial) | (S)-Dihydroorotate [adipocyte_cytosol] + Ubiquinone-10 [adipocyte_mitochondrion] <-> Orotate [adipocyte_cytosol] + Ubiquinol-10 [adipocyte_mitochondrion] | several | - | - | -
A_DMPPtp: dimethylallyl diphosphate transport, peroxisome | Dimethylallyl diphosphate [adipocyte_peroxisome] <-> Dimethylallyl diphosphate [adipocyte_cytosol] | several | - | - | -
A_ECSEA11tb: eicosenoate (C20:1, n-11) transport | "eicosenoate (C20:1, n-11)" [adipocyte_cytosol] <-> "eicosenoate (C20:1, n-11)" [blood] | several | - | - | -
A_ECSEA9tb: eicosenoate (C20:1, n-9) transport | "eicosenoate (C20:1, n-9)" [adipocyte_cytosol] <-> "eicosenoate (C20:1, n-9)" [blood] | several | - | - | -
H_ECSEA9tb: eicosenoate (C20:1, n-9) transport | "eicosenoate (C20:1, n-9)" [hepatocyte_cytosol] <-> "eicosenoate (C20:1, n-9)" [blood] | several | - | - | -
A_ETOHtb: ethanol transport in/out via diffusion | Ethanol [adipocyte_cytosol] <-> Ethanol [blood] | several | - | - | -
H_ETOHtb: ethanol transport in/out via diffusion | Ethanol [hepatocyte_cytosol] <-> Ethanol [blood] | several | - | - | -
M_ETOHtb: ethanol transport in/out via diffusion | Ethanol [myocyte_cytosol] <-> Ethanol [blood] | several | - | - | -
T_ETOHtbe: ethanol transport in/out via diffusion | Ethanol [extrasystem] <-> Ethanol [blood] | several | - | - | -
A_FALDtp: formaldehyde transport, peroxisomal | Formaldehyde [adipocyte_cytosol] <-> Formaldehyde [adipocyte_peroxisome] | several | - | - | -
A_FE2tb: iron (II) transport, blood | H+ [adipocyte_cytosol] + Fe2+ [blood] <-> Fe2+ [adipocyte_cytosol] + H+ [blood] | several | - | - | -
A_FE2trm: iron (II) transport | Fe2+ [adipocyte_cytosol] <-> Fe2+ [adipocyte_mitochondrion] | several | - | - | -
A_FORter: formate transport via diffusion | Formate [adipocyte_cytosol] <-> Formate [adipocyte_endoplasmic_reticulum] | several | - | - | -
A_FRDPter: Farnesyl diphosphate transport | Farnesyl diphosphate [adipocyte_cytosol] <-> Farnesyl diphosphate [adipocyte_endoplasmic_reticulum] | several | - | - | -
A_FUMtm: fumarate transport, mitochondrial | Fumarate [adipocyte_cytosol] + Phosphate [adipocyte_mitochondrion] <-> Fumarate [adipocyte_mitochondrion] + Phosphate [adipocyte_cytosol] | several | - | - | -
A_G3PDcm: glycerol-3-phosphate dehydrogenase (FAD), mitochondrial | FAD [adipocyte_mitochondrion] + sn-Glycerol 3-phosphate [adipocyte_cytosol] -> Dihydroxyacetone phosphate [adipocyte_cytosol] + FADH2 [adipocyte_mitochondrion] | several | - | - | -
A_G6Pter: glucose 6-phosphate endoplasmic reticular transport via diffusion | D-Glucose 6-phosphate [adipocyte_cytosol] <-> D-Glucose 6-phosphate [adipocyte_endoplasmic_reticulum] | several | - | - | -
A_GACm: glutamate aspartate carrier, cytosolic/mitochondrial | L-Aspartate [adipocyte_mitochondrion] + L-Glutamate [adipocyte_cytosol] + H+ [adipocyte_cytosol] -> L-Aspartate [adipocyte_cytosol] + L-Glutamate [adipocyte_mitochondrion] + H+ [adipocyte_mitochondrion] | several | - | - | -
A_ASPt4rb: L-aspartate transport, blood | L-Aspartate [adipocyte_cytosol] + Sodium [adipocyte_cytosol] -> L-Aspartate [blood] + Sodium [blood] | several | - | - | -
H_ASPt4rb: L-aspartate transport, blood | L-Aspartate [blood] + Sodium [blood] -> L-Aspartate [hepatocyte_cytosol] + Sodium [hepatocyte_cytosol] | several | - | - | -
H_3SALAASPm: cysteinesulfinate-aspartate mitochondrial shuttle | 3-Sulfino-L-alanine [hepatocyte_mitochondrion] + L-Aspartate [hepatocyte_cytosol] <-> 3-Sulfino-L-alanine [hepatocyte_cytosol] + L-Aspartate [hepatocyte_mitochondrion] | several | - | - | -
H_GACm: glutamate aspartate carrier, cytosolic/mitochondrial | L-Aspartate [hepatocyte_mitochondrion] + L-Glutamate [hepatocyte_cytosol] + H+ [hepatocyte_cytosol] -> L-Aspartate [hepatocyte_cytosol] + L-Glutamate [hepatocyte_mitochondrion] + H+ [hepatocyte_mitochondrion] | several | - | - | -
H_GLUt2m: L-glutamate reversible transport via proton symport, mitochondrial | L-Glutamate [hepatocyte_cytosol] + H+ [hepatocyte_cytosol] <-> L-Glutamate [hepatocyte_mitochondrion] + H+ [hepatocyte_mitochondrion] | several | - | - | -
M_ASPt4rb: L-aspartate transport, blood | L-Aspartate [blood] + Sodium [blood] <-> L-Aspartate [myocyte_cytosol] + Sodium [myocyte_cytosol] | several | - | - | - Closed in the default model.
M_3SALAASPm: cysteinesulfinate-aspartate mitochondrial shuttle | 3-Sulfino-L-alanine [myocyte_mitochondrion] + L-Aspartate [myocyte_cytosol] <-> 3-Sulfino-L-alanine [myocyte_cytosol] + L-Aspartate [myocyte_mitochondrion] | several | - | - | -
M_GACm: glutamate aspartate carrier, cytosolic/mitochondrial | L-Aspartate [myocyte_mitochondrion] + L-Glutamate [myocyte_cytosol] + H+ [myocyte_cytosol] -> L-Aspartate [myocyte_cytosol] + L-Glutamate [myocyte_mitochondrion] + H+ [myocyte_mitochondrion] | several | - | - | -
M_GLUt2m: L-glutamate reversible transport via proton symport, mitochondrial | L-Glutamate [myocyte_cytosol] + H+ [myocyte_cytosol] <-> L-Glutamate [myocyte_mitochondrion] + H+ [myocyte_mitochondrion] | several | - | - | -
T_ASPt4be: L-aspartate transport, blood | L-Aspartate [extrasystem] + Sodium [extrasystem] <-> L-Aspartate [blood] + Sodium [blood] | several | - | - | -
A_GLUt2m: L-glutamate reversible transport via proton symport, mitochondrial | L-Glutamate [adipocyte_cytosol] + H+ [adipocyte_cytosol] <-> L-Glutamate [adipocyte_mitochondrion] + H+ [adipocyte_mitochondrion] | several | - | - | -
A_GL3Ptrm: glycerol-3-phosphate transport, mitochondrial | sn-Glycerol 3-phosphate [adipocyte_cytosol] <-> sn-Glycerol 3-phosphate [adipocyte_mitochondrion] | several | - | - | -
A_GLNt4rb: L-glutamine reversible transport via sodium symport, blood | L-Glutamine [adipocyte_cytosol] + Sodium [adipocyte_cytosol] -> L-Glutamine [blood] + Sodium [blood] | several | - | - | -
A_GLNtrm: Glutamine transport, proton coupled, mitochondria | L-Glutamine [adipocyte_cytosol] + H+ [adipocyte_cytosol] <-> L-Glutamine [adipocyte_mitochondrion] + H+ [adipocyte_mitochondrion] | several | - | - | -
A_GLUSAtm: L-Glutamate 5-semialdehyde transport, mitochondrial | L-Glutamate 5-semialdehyde [adipocyte_cytosol] <-> L-Glutamate 5-semialdehyde [adipocyte_mitochondrion] | several | - | - | -
A_GLUt4b: L-glutamate:Na+ symporter, blood | L-Glutamate [adipocyte_cytosol] + Sodium [adipocyte_cytosol] -> L-Glutamate [blood] + Sodium [blood] | several | - | - | -
H_GLUt4b: L-glutamate:Na+ symporter, blood | L-Glutamate [blood] + Sodium [blood] <-> L-Glutamate [hepatocyte_cytosol] + Sodium [hepatocyte_cytosol] | several | - | - | -
H_3SALAASPtim: cysteinesulfinate-aspartate mitochondrial shuttle | 3-Sulfino-L-alanine [hepatocyte_mitochondrion] + L-Glutamate [hepatocyte_cytosol] + H+ [hepatocyte_cytosol] -> 3-Sulfino-L-alanine [hepatocyte_cytosol] + L-Glutamate [hepatocyte_mitochondrion] + H+ [hepatocyte_mitochondrion] | several | - | - | -
M_GLUt4b: L-glutamate:Na+ symporter, blood | L-Glutamate [blood] + Sodium [blood] <-> L-Glutamate [myocyte_cytosol] + Sodium [myocyte_cytosol] | several | - | - | - Closed in the default model.
M_3SALAASPtim: cysteinesulfinate-aspartate mitochondrial shuttle | 3-Sulfino-L-alanine [myocyte_mitochondrion] + L-Glutamate [myocyte_cytosol] + H+ [myocyte_cytosol] -> 3-Sulfino-L-alanine [myocyte_cytosol] + L-Glutamate [myocyte_mitochondrion] + H+ [myocyte_mitochondrion] | several | - | - | -
T_GLUt4be: L-glutamate:Na+ symporter, blood | L-Glutamate [extrasystem] + Sodium [extrasystem] <-> L-Glutamate [blood] + Sodium [blood] | several | - | - | -
A_GLYCt5b: glycerol transport in/out via diffusion reversible | Glycerol [adipocyte_cytosol] <-> Glycerol [blood] | several | - | - | -
H_GLYCt5b: glycerol transport in/out via diffusion reversible | Glycerol [hepatocyte_cytosol] <-> Glycerol [blood] | several | - | - | -
M_GLYCt5b: glycerol transport in/out via diffusion reversible | Glycerol [myocyte_cytosol] <-> Glycerol [blood] | several | - | - | -
T_GLYCt5be: glycerol transport in/out via diffusion reversible | Glycerol [extrasystem] <-> Glycerol [blood] | several | - | - | -
A_GLYt4rb: glycine reversible transport via sodium symport, blood | Glycine [adipocyte_cytosol] + Sodium [adipocyte_cytosol] -> Glycine [blood] + Sodium [blood] | several | - | - | -
A_GLYtm: glycine passive transport to mitochondria | Glycine [adipocyte_cytosol] <-> Glycine [adipocyte_mitochondrion] | several | - | - | -
A_GLYtp: glycine transport, peroxisomal | Glycine [adipocyte_cytosol] <-> Glycine [adipocyte_peroxisome] | several | - | - | -
A_H2O2tm: hydrogen peroxide mitochondrial transport | Hydrogen peroxide [adipocyte_cytosol] <-> Hydrogen peroxide [adipocyte_mitochondrion] | several | - | - | -
A_H2O2tp: H2O2 transport, peroxisomal | Hydrogen peroxide [adipocyte_cytosol] <-> Hydrogen peroxide [adipocyte_peroxisome] | several | - | - | -
A_H2Ot5b: H2O transport via diffusion | H2O [blood] <-> H2O [adipocyte_cytosol] | several | - | - | -
A_H2Oter: H2O endoplasmic reticulum transport | H2O [adipocyte_cytosol] <-> H2O [adipocyte_endoplasmic_reticulum] | several | - | - | -
A_H2Otm: H2O transport, mitochondrial | H2O [adipocyte_cytosol] <-> H2O [adipocyte_mitochondrion] | several | - | - | -
A_H2Otp: H2O transport, peroxisomal | H2O [adipocyte_cytosol] <-> H2O [adipocyte_peroxisome] | several | - | - | -
A_HDCAtb: hexadecanoate (C16:0) transport | hexadecanoate (n-C16:0) [adipocyte_cytosol] <-> hexadecanoate (n-C16:0) [blood] | several | - | - | -
H_HDCAtb: hexadecanoate (C16:0) transport | hexadecanoate (n-C16:0) [blood] -> hexadecanoate (n-C16:0) [hepatocyte_cytosol] | several | - | - | -
M_HDCAtb: hexadecanoate (C16:0) transport | hexadecanoate (n-C16:0) [blood] -> hexadecanoate (n-C16:0) [myocyte_cytosol] | several | - | - | -
A_HDCEA7tb: hexadecenoate (C16:1, n-7) transport | "hexadecenoate (C16:1, n-7)" [adipocyte_cytosol] <-> "hexadecenoate (C16:1, n-7)" [blood] | several | - | - | -
H_HDCEA7tb: hexadecenoate (C16:1, n-7) transport | "hexadecenoate (C16:1, n-7)" [hepatocyte_cytosol] <-> "hexadecenoate (C16:1, n-7)" [blood] | several | - | - | -
M_HDCEA7tb: hexadecenoate (C16:1, n-7) transport | "hexadecenoate (C16:1, n-7)" [blood] -> "hexadecenoate (C16:1, n-7)" [myocyte_cytosol] | several | - | - | -
A_HDCEA9tb: hexadecenoate (C16:1, n-9) transport | "hexadecenoate (C16:1, n-9)" [adipocyte_cytosol] <-> "hexadecenoate (C16:1, n-9)" [blood] | several | - | - | -
A_HMGCOAtm: Hydroxymethylglutaryl-CoA reversible mitochondrial transport | Hydroxymethylglutaryl-CoA [adipocyte_cytosol] <-> Hydroxymethylglutaryl-CoA [adipocyte_mitochondrion] | several | - | - | -
A_HPDCEA8tb: heptadecenoate (C17:1, n-8) transport | "heptadecenoate (C17:1, n-8)" [adipocyte_cytosol] <-> "heptadecenoate (C17:1, n-8)" [blood] | several | - | - | -
A_ILEt5b: L-isoleucine transport via diffusion, blood | L-Isoleucine [adipocyte_cytosol] -> L-Isoleucine [blood] | several | - | - | -
H_ILEt5b: L-isoleucine transport via diffusion, blood | L-Isoleucine [blood] <-> L-Isoleucine [hepatocyte_cytosol] | several | - | - | -
H_ILEt5m: Isoleucine mitochondrial transport | L-Isoleucine [hepatocyte_cytosol] <-> L-Isoleucine [hepatocyte_mitochondrion] | several | - | - | -
M_ILEt5b: L-isoleucine transport via diffusion, blood | L-Isoleucine [blood] <-> L-Isoleucine [myocyte_cytosol] | several | - | - | -
M_ILEt5m: Isoleucine mitochondrial transport | L-Isoleucine [myocyte_cytosol] <-> L-Isoleucine [myocyte_mitochondrion] | several | - | - | -
T_ILEt5be: L-isoleucine transport via diffusion, blood | L-Isoleucine [blood] <-> L-Isoleucine [extrasystem] | several | - | - | -
A_ILEt5m: Isoleucine mitochondrial transport | L-Isoleucine [adipocyte_cytosol] <-> L-Isoleucine [adipocyte_mitochondrion] | several | - | - | -
A_IPDPtp: isopentenyl diphosphate transport, peroxisome | Isopentenyl diphosphate [adipocyte_peroxisome] <-> Isopentenyl diphosphate [adipocyte_cytosol] | several | - | - | -
A_L-LACt2b: L-lactate reversible transport via proton symport | H+ [adipocyte_cytosol] + L-Lactate [adipocyte_cytosol] -> H+ [blood] + L-Lactate [blood] | several | - | - | -
H_L-LACt2b: L-lactate reversible transport via proton symport | H+ [blood] + L-Lactate [blood] <-> H+ [hepatocyte_cytosol] + L-Lactate [hepatocyte_cytosol] | several | - | - | -
T_L-LACt2be: L-lactate reversible transport via proton symport | H+ [extrasystem] + L-Lactate [extrasystem] <-> H+ [blood] + L-Lactate [blood] | several | - | - | -
A_LEUtb: L-leucine transport via diffusion, blood | L-Leucine [blood] <-> L-Leucine [adipocyte_cytosol] | several | - | - | -
A_LEUtm: Leucine transport, Homo Sapiens mitochondria | L-Leucine [adipocyte_cytosol] <-> L-Leucine [adipocyte_mitochondrion] | several | - | - | -
A_LYStb: L-lysine transport via diffusion, blood | L-Lysine [blood] <-> L-Lysine [adipocyte_cytosol] | several | - | - | -
A_MEVtp: mevalonate transport, peroxisome | (R)-Mevalonate [adipocyte_peroxisome] <-> (R)-Mevalonate [adipocyte_cytosol] | several | - | - | -
A_MLTHFtm: 5,10-Methylenetetrahydrofolate transport, diffusion, mitochondrial | "5,10-Methylenetetrahydrofolate" [adipocyte_cytosol] <-> "5,10-Methylenetetrahydrofolate" [adipocyte_mitochondrion] | several | - | - | -
A_MMALSAtm: (S)-Methylmalonate semialdehyde transport, mitochondrial | (S)-Methylmalonate semialdehyde [adipocyte_mitochondrion] <-> (S)-Methylmalonate semialdehyde [adipocyte_cytosol] | several | - | - | -
A_MMALtm: Methylmalonate transport, mitochondrial | Methylmalonate [adipocyte_mitochondrion] <-> Methylmalonate [adipocyte_cytosol] | several | - | - | -
A_NADH4-u10m: NADH dehydrogenase, mitochondrial | 5 H+ [adipocyte_mitochondrion] + NADH [adipocyte_mitochondrion] + Ubiquinone-10 [adipocyte_mitochondrion] -> 4 H+ [adipocyte_cytosol] + NAD+ [adipocyte_mitochondrion] + Ubiquinol-10 [adipocyte_mitochondrion] | several | - | - | -
A_NAt7b: sodium transport in/out via proton antiport (one H+), blood | Sodium [adipocyte_cytosol] + H+ [blood] <-> H+ [adipocyte_cytosol] + Sodium [blood] | several | - | - | -
A_NH4tb: ammonium transport via diffusion | Ammonium [blood] <-> Ammonium [adipocyte_cytosol] | several | - | - | -
A_NH4tm: NH3 mitochondrial transport | Ammonium [adipocyte_cytosol] <-> Ammonium [adipocyte_mitochondrion] | several | - | - | -
A_O2tb: O2 transport in via diffusion | O2 [blood] <-> O2 [adipocyte_cytosol] | several | - | - | -
A_O2ter: O2 endoplamic reticulum transport | O2 [adipocyte_cytosol] <-> O2 [adipocyte_endoplasmic_reticulum] | several | - | - | -
A_O2tp: O2 transport, peroxisomal | O2 [adipocyte_cytosol] <-> O2 [adipocyte_peroxisome] | several | - | - | -
A_O2trm: O2 transport (diffusion) | O2 [adipocyte_cytosol] <-> O2 [adipocyte_mitochondrion] | several | - | - | -
A_OCDCAtb: Octadecanoate (n-C18:0) transport in via uniport | octadecanoate (n-C18:0) [adipocyte_cytosol] <-> octadecanoate (n-C18:0) [blood] | several | - | - | -
H_OCDCAtb: Octadecanoate (n-C18:0) transport in via uniport | octadecanoate (n-C18:0) [blood] -> octadecanoate (n-C18:0) [hepatocyte_cytosol] | several | - | - | -
M_OCDCAtb: Octadecanoate (n-C18:0) transport in via uniport | octadecanoate (n-C18:0) [blood] -> octadecanoate (n-C18:0) [myocyte_cytosol] | several | - | - | -
A_OCDCEA5tb: octadecenoate (C18:1, n-5) transport | "octadecenoate (C18:1, n-5)" [adipocyte_cytosol] <-> "octadecenoate (C18:1, n-5)" [blood] | several | - | - | -
A_OCDCEA7tb: octadecenoate (C18:1, n-7) transport | "octadecenoate (C18:1, n-7)" [adipocyte_cytosol] <-> "octadecenoate (C18:1, n-7)" [blood] | several | - | - | -
A_OCDCEA9tb: octadecenoate (C18:1, n-9)transport | "octadecenoate (C18:1, n-9)" [adipocyte_cytosol] <-> "octadecenoate (C18:1, n-9)" [blood] | several | - | - | -
H_OCDCEA9tb: octadecenoate (C18:1, n-9)transport | "octadecenoate (C18:1, n-9)" [hepatocyte_cytosol] <-> "octadecenoate (C18:1, n-9)" [blood] | several | - | - | -
M_OCDCEA9tb: octadecenoate (C18:1, n-9)transport | "octadecenoate (C18:1, n-9)" [blood] -> "octadecenoate (C18:1, n-9)" [myocyte_cytosol] | several | - | - | -
A_ORNCITRtm: Ornithine/citrulline antiport, mitocondiral | L-Citrulline [adipocyte_mitochondrion] + H+ [adipocyte_mitochondrion] + L-Ornithine [adipocyte_cytosol] <-> L-Citrulline [adipocyte_cytosol] + H+ [adipocyte_cytosol] + L-Ornithine [adipocyte_mitochondrion] | several | - | - | -
A_ORNtrm: ornithine transport, mitochondrial | H+ [adipocyte_mitochondrion] + L-Ornithine [adipocyte_cytosol] <-> H+ [adipocyte_cytosol] + L-Ornithine [adipocyte_mitochondrion] | several | - | - | -
A_PAtm_Hsa_Adp: phosphatidate reversible transport, mitochondrial, adipocyte | "Phosphatidate, adipocyte" [adipocyte_cytosol] <-> "Phosphatidate, adipocyte" [adipocyte_mitochondrion] | several | - | - | -
A_PHEtb: L-phenylalanine transport via diffusion (extracellular to cytosol) | L-Phenylalanine [adipocyte_cytosol] -> L-Phenylalanine [blood] | several | - | - | -
H_PHEtb: L-phenylalanine transport via diffusion (extracellular to cytosol) | L-Phenylalanine [blood] <-> L-Phenylalanine [hepatocyte_cytosol] | several | - | - | -